MNXR112912: (3Z)-phycoerythrobilin:ferredoxin oxidoreductase (from biliverdin IXalpha)

Reaction: 2 a reduced ferredoxin [iron-sulfur] cluster (MNXM169) + biliverdin IXalpha (MNXM416) = 2 an oxidized ferredoxin [iron-sulfur] cluster (MNXM178) + (3Z)-Phycoerythrobilin (MNXM733864)
Not balanced or not checked.
Compounds:
- a reduced ferredoxin [iron-sulfur] cluster (MNXM169; metacycM:Reduced-ferredoxins), Fe2S2*8, charge 1, SMILES [*][*][Fe+2]1([*][*])[S-2][Fe+3]([*][*])([*][*])[S-2]1
- biliverdin IXalpha (MNXM416; chebi:57991), C33H32N4O6, charge -2, SMILES C=CC1=C(C)/C(=C/C2=N/C(=C\C3=C(CCC(=O)[O-])C(C)=C(/C=C4\NC(=O)C(C)=C4C=C)N3)C(CCC(=O)[O-])=C2C)NC1=O
- an oxidized ferredoxin [iron-sulfur] cluster (MNXM178; metacycM:Oxidized-ferredoxins), Fe2S2*8, charge 2, SMILES [*][*][Fe+3]1([*][*])[S-2][Fe+3]([*][*])([*][*])[S-2]1
- (3Z)-Phycoerythrobilin (MNXM733864; keggC:C05912), C33H38N4O6, charge 0, SMILES C=CC1=C(C)[C@@H](CC2=N/C(=C\C3=C(CCC(=O)O)C(C)=C(/C=C4\NC(=O)[C@H](C)\C4=C\C)N3)C(CCC(=O)O)=C2C)NC1=O
EC numbers: 1.3.7.6 (phycoerythrobilin synthase)

The same reaction in each source database:
- KEGG R09491 ((3Z)-phycoerythrobilin:ferredoxin oxidoreductase (from biliverdin IXalpha)): (3Z)-Phycoerythrobilin + 2 Oxidized ferredoxin <=> Biliverdin + 2 Reduced ferredoxin
- ModelSEED rxn16333 ((3Z)-phycoerythrobilin:ferredoxin oxidoreductase (from biliverdin IXalpha); R09491): (3Z)-Phycoerythrobilin + 2 Oxidizedferredoxin = 4 H+ + Biliverdin + 2 Reducedferredoxin
